Text mining of the figure suggests these Homo sapiens genes: FGF23, MAPK9, MAPK11, PTK2, MAPK14, MAPK8, MAPK3, DMP1, MAPK10, MAPK12, ROCK1, ROCK2, MAPK1, MAPK13

Caption: Regulatory signaling of osteocyte phenotypes mediated by extracellular DMP1. DMP1 binds to integrins and successively activates FAK. The FGF23 expression is down-regulated by the FAK-MAPK pathway, while the FAK-ROCK pathway is positively involved in cytoskeletal reorganization and osteocytic cellular process formation.
Paper: Shedding quantitative fluorescence light on novel regulatory mechanisms in skeletal biomedicine and biodentistry. Ji-Won Lee, et al. Jpn Dent Sci Rev. 2017 Feb;53(1):2-10. PMC5390335, F7
Pathway figure: Regulatory signaling of osteocyte phenotypes mediated by extracellular DMP1
